Curated chemical-gene interactions, Comparative Toxicogenomics Database
Organism: Homo sapiens

The compound results in increased expression of protein:
- INS (PMID 16601995)
- PRL (PMID 7106173)

The compound binds to protein:
- DRD2 (PMID 20361897)

The compound results in increased abundance of protein:
- PRL (PMID 2954994)

The compound results in increased secretion of protein:
- PRL (PMID 2948424)

Interactions in context:
- ABCB1 protein results in increased transport of the compound (PMID 28597291)
- Verapamil inhibits the reaction [ABCB1 protein results in increased transport of the compound] (PMID 28597291)
- ABCG2 protein results in increased transport of the compound (PMID 28597291)
- Elacridar inhibits the reaction [ABCG2 protein results in increased transport of the compound] (PMID 28597291)
- the compound binds to and results in decreased activity of CA2 protein (PMID 17826101)
- the compound binds to and results in decreased activity of CA3 protein (PMID 17826101)
- the compound inhibits the reaction [[Norepinephrine binds to and results in increased activity of DRD2 protein alternative form] which results in decreased transport of Calcium] (PMID 8032591)
- the compound inhibits the reaction [[Quinpirole binds to and results in increased activity of DRD2 protein alternative form] which results in decreased transport of Calcium] (PMID 8032591)
- the compound binds to and results in decreased activity of KCNH1 protein (PMID 17982510)
- Triptorelin Pamoate inhibits the reaction [the compound results in increased abundance of PRL protein] (PMID 2954994)
- Verapamil inhibits the reaction [the compound results in increased secretion of PRL protein] (PMID 7851873)
- the compound inhibits the reaction [SLC22A11 protein results in increased uptake of 6-carboxyfluorescein] (PMID 28597291)
- the compound inhibits the reaction [SLC22A23 protein results in increased uptake of 1-Methyl-4-phenylpyridinium analog] (PMID 28597291)
- SLC22A3 protein results in increased uptake of the compound (PMID 28597291)
- the compound inhibits the reaction [Dopamine affects the localization of SLC6A3 protein] (PMID 20875051)
- the compound inhibits the reaction [SLC6A3 protein results in increased uptake of Dopamine] (PMID 20875051)

Compound: Sulpiride (MeSH D013469)
